Vecuronium
KEGG drug group DG00770

## Class
  Musculo-skeletal system agent
  DG02029  Muscle relaxant
  DG01696  Peripherally-acting muscle relaxant
  DG03117  Nondepolarizing neuromuscular blocking agent
  DG01742  Quaternary ammonium compound type muscle relaxant

## Members
  C07553  Vecuronium
  D00767  Vecuronium bromide (JAN/USP/INN)  <US>

## Comment
  ATC code: M03AC03
